Source: MetaCyc pathway diagram

Processes:
1. O-acetyl-L-serine + 3,4-dihydroxypyridin => 2 H+ + acetate + L-mimosine
   catalysed by: mimosine synthase (needs or is activated by PLP) (inhibited by hydroxylamine, PLP, sodium tetrahydridoborate)

The pathway described above is: mimosine biosynthesis

Identifier: PWY-4985
